conserved hypothetical protein (PA5176); also called yrfE

Organism: Pseudomonas aeruginosa PAO1
Location: Cytoplasmic
Specific function: hydrolase activity

Gene Ontology:
Function: hydrolase activity